Gpr142 (MGI:MGI:2668437)
GO-CAM causal activity model. Organism: Mus musculus.

Annotated activities:
- Gpr142 has G protein-coupled receptor activity [PMID 16378626]
- Gpr142 acts causally upstream of or within G protein-coupled receptor signaling pathway [PMID 16378626]
Other statements:
- Gpr142 (located in membrane) [PMID 16378626]